Organism: Brucella melitensis biotype 1 (strain ATCC 23456 / CCUG 17765 / NCTC 10094 / 16M)

Sub-pathway: menaquinol from 1,4-dihydroxy-2-naphthoate
Step 2 of 2: Ubiquinone/menaquinone biosynthesis C-methyltransferase UbiE, gene ubiE (BMEII0233), UniProt Q8YDE4, EC 2.1.1.163, 2.1.1.201
  a 2-demethylmenaquinol + S-adenosyl-L-methionine = a menaquinol + S-adenosyl-L-homocysteine + H(+) [RHEA:42640]
  a 2-methoxy-6-(all-trans-polyprenyl)benzene-1,4-diol + S-adenosyl-L-methionine = a 5-methoxy-2-methyl-3-(all-trans-polyprenyl)benzene-1,4-diol + S-adenosyl-L-homocysteine + H(+) [RHEA:28286]
  Function: Methyltransferase required for the conversion of demethylmenaquinol (DMKH2) to menaquinol (MKH2) and the conversion of 2-polyprenyl-6-methoxy-1,4-benzoquinol (DDMQH2) to 2-polyprenyl-3-methyl-6-methoxy-1,4-benzoquinol (DMQH2).
  Evidence for the pathway: by sequence model

Pathway: menaquinone biosynthesis (quinol/quinone metabolism) in Brucella melitensis biotype 1 (strain ATCC 23456 / CCUG 17765 / NCTC 10094 / 16M).
